Possible Homo sapiens genes, matched automatically to the figure's text: EGFR, CDH1, MMP9, MMP7, STAT3

Caption: Many cellular stress stimuli activate p38MAPK leading to phosphorylation of specific serine residues in the cytoplasmic domain of EGFR (, , ) [Step 1]. Domain-specific polarity factors could either enhance uptake from the apical membranes [Step 2a], or alternatively inhibit uptake from BL membranes similar to physical interactions between EGFR and E-cadherin that limit ligand-induced EGFR internalization () [Step 2b]. These p38MAPK-induced modifications cause EGFR internalization and arrest at nondegradative endosomes, where the receptors have kinase signaling functions independent of exogenous soluble ligands (, ) [Step 3]. Stress-exposed EGFRs are sorted to ILVs by a subset of ESCRT components including HRS that enables the recruitment of ESCRT-I, and Alix which carries out multiple functions including cargo recognition, linking ESCRT-I to ESCRT-III necessary for ILV formation, and ILV back-fusion with endosomal limiting membranes (, ) [Steps 4a, 4b]. Although it is currently unclear how stress-exposed EGFRs are transactivated in endosomes, the most likely explanation involves c-Src dependent phosphorylation of Tyr-845 in the activation loop of the EGFR kinase domain that also drives robust EGFR-STAT3 signaling (, ) [Step 5]. The EGFR-STAT3 pathway triggers a TWIST-dependent EMT transcription program that could conceivably provide positive selection for emerging tumor cells by counteracting anoikis sensitivity, activating matrix metallopeptidases that regulate cell invasiveness, and up-regulating vimentin expression to levels that exceed a critical threshold value that marks viable cells for apical extrusion and death by anoikis (, ) [Step 6]. TJ, tight junction.
Paper: Stress-induced EGF Receptor Signaling Through STAT3 and Tumor Progression in Triple-Negative Breast Cancer. Nikolas Balanis, et al. Mol Cell Endocrinol. ;451:24-30. PMC5469704, F1
Pathway figure: Stress-induced EGF Receptor Signaling Through STAT3 and Tumor Progression in Triple-Negative Breast Cancer
